Mifepristone
Gallus gallus, Comparative Toxicogenomics Database, MeSH D015735

Mifepristone results in decreased expression of mRNA:
- CYP7A1, HNF4A (PMID 15629111)

Interactions in context:
- [Mifepristone co-treated with Dexamethasone] results in decreased expression of CYP7A1 mRNA (PMID 15629111)
- [Mifepristone co-treated with Dexamethasone] results in decreased expression of HNF4A mRNA (PMID 15629111)
